MNXR113736: (R)-(homo)2-citrate hydro-lyase [(-)-threo-iso(homo)2-citrate forming]

Reaction: (R)-dihomocitrate (MNXM1369581) = (2R,3S)-iso(homo)2citrate (MNXM4151)
Mass and charge balanced.
Compounds:
- (R)-dihomocitrate (MNXM1369581; chebi:72697), C8H9O7, charge -3, SMILES O=C([O-])CCC[C@@](O)(CC(=O)[O-])C(=O)[O-]
- (2R,3S)-iso(homo)2citrate (MNXM4151; chebi:72722), C8H9O7, charge -3, SMILES O=C([O-])CCC[C@H](C(=O)[O-])[C@@H](O)C(=O)[O-]
EC numbers: 4.2.1.114 (methanogen homoaconitase)

The same reaction in each source database:
- KEGG R10391 ((R)-(homo)2-citrate hydro-lyase [(-)-threo-iso(homo)2-citrate forming]): (R)-(Homo)2-citrate <=> (-)-threo-Iso(homo)2-citrate
- ModelSEED rxn40204 ((R)-(homo)2-citrate hydro-lyase [(-)-threo-Iso(homo)2-citrate forming]): (R)-(homo)2citrate = (-)threo-iso(homo)2citrate
